Reaction: oligosaccharide with beta-D-xylopyranosyl-(1->4)-alpha-D-xylopyranose at the reducing end + beta-D-xylose = oligosaccharide with beta-D-xylopyranosyl-(1->4)-beta-D-xylopyranosyl-(1->4)-beta-D-xylopyranose at the reducing end + H2O
Not balanced or not checked.

The same reaction in each source database:
- MetaCyc: oligosaccharide with beta-D-xylopyranosyl-(1->4)-beta-D-xylopyranosyl-(1->4)-beta-D-xylopyranose at the reducing end + H2O => beta-D-xylopyranose + oligosaccharide with beta-D-xylopyranosyl-(1->4)-alpha-D-xylopyranose at the reducing end
- ModelSEED: H2O + beta-D-xylopyranosyl-(1->4)-beta-D-xylopyranosyl-(1->4)-beta-D-xylopyranose-oligosaccharide = beta-D-Xylose + beta-D-xylopyranosyl-(1->4)-beta-D-xylopyranose-oligosaccharide

Names: oligosaccharide reducing-end xylanase; 3.2.1.156-RXN.c; Rex; beta-D-xylopyranosyl-(1->4)-beta-D-xylopyranose reducing-end xylanase; reducing end xylose-releasing exo-oligoxylanase
EC numbers: 3.2.1.156 (oligosaccharide reducing-end xylanase)
Source identifiers: MetaCyc 3.2.1.156-RXN, ModelSEED rxn17934
MetaNetX MNXR115351
